phosphoramide mustard
Rattus norvegicus, Comparative Toxicogenomics Database, MeSH C030090

Phosphoramide mustard results in increased expression of mRNA:
- Atm, Bax, Bbc3, Brca1, Cdkn1a, Cycs, E2f1, Exo1, Fancc, Gadd45g, Mdm2, Mgmt, Parp1, Pold3, Prkdc, Rad21, Rad51, Rpa1, Terf1, Topbp1, Tp73, Ung, Xrcc2, Xrcc6 (PMID 26708502)
- Becn1, Cftr, Edn1, Nqo1, Tlr4, Tnfrsf1a, Txnrd1 (PMID 27888070)
- Ephx1, Gstp1 (PMID 25070981)

Phosphoramide mustard results in increased expression of protein:
- Atm, Brca1, Parp1 (PMID 25497287)
- Casp3, E2f7, Tp73 (PMID 26708502)
- Becn1, Lamp1 (PMID 27888070)
- Ephx1, Gstp1 (PMID 25070981)
- H2ax (PMID 21439308)

Phosphoramide mustard affects the expression of mRNA:
- Atm, Brca1, Parp1, Prkdc, Rad51, Xrcc6 (PMID 25497287)
- Vdac1 (PMID 26708502)

Phosphoramide mustard results in decreased expression of protein:
- Bcl2, Rad51 (PMID 26708502)
- ABCB1 (PMID 27888070)

Phosphoramide mustard results in decreased expression of mRNA:
- B2m, Casp1, Il1b (PMID 27888070)

Phosphoramide mustard affects the expression of protein:
- Prkdc, Rad51, Xrcc6 (PMID 25497287)

Interactions in context:
- phosphoramide mustard results in increased phosphorylation of and results in increased expression of H2AX protein (PMID 25497287)

Effects on cell and tissue processes:
- cyclohexene oxide promotes the reaction [phosphoramide mustard results in increased apoptotic chromosome condensation], in Ovarian Follicle, Oocytes (PMID 25070981)
- EPHX1 protein inhibits the reaction [phosphoramide mustard results in increased apoptotic chromosome condensation], in Ovarian Follicle, Oocytes (PMID 25070981)
- Glutathione inhibits the reaction [phosphoramide mustard results in increased apoptotic chromosome condensation], in Ovarian Follicle, Oocytes (PMID 25070981)
- phosphoramide mustard results in increased apoptotic chromosome condensation, in Ovarian Follicle, Oocytes (PMID 25070981)
- phosphoramide mustard results in decreased cell population proliferation, in Granulosa Cells (PMID 25497287)
- phosphoramide mustard results in increased positive regulation of autophagy, in Ovary (PMID 27888070)
- phosphoramide mustard results in decreased positive regulation of ovarian follicle development, in Ovary (PMID 27888070)
- Sirolimus inhibits the reaction [phosphoramide mustard results in decreased positive regulation of ovarian follicle development], in Ovary (PMID 27888070)
- phosphoramide mustard results in increased positive regulation of response to DNA damage stimulus, in Ovary (PMID 26708502)
